NADP+ + Cholesterol = NADPH + 7-Dehydro-cholesterol ( Steroids metabolism )
Source: INOH, through Pathway Commons. Organism: Homo sapiens.
Genes (1): DHCR7
Small molecules (2): cholesta-5,7-dien-3beta-ol; cholesterol
These relations were computed from reaction records, so a cited paper may support only one of the underlying steps. Where INOH names a whole class, such as kinases, every member is listed, tested or not.

Binary relations derived from the pathway's reactions:
cholesterol is consumed under control of DHCR7.
cholesta-5,7-dien-3beta-ol is consumed under control of DHCR7 [PMID 9465114, 9634533, 9653161, 9683613, 14404284, 15670717 and 2 more].
cholesterol is used to produce cholesta-5,7-dien-3beta-ol.
cholesta-5,7-dien-3beta-ol is used to produce cholesterol [PMID 9465114, 14404284, 15670717, 26114596].
DHCR7 controls production of cholesterol [PMID 9465114, 9634533, 9653161, 9683613, 14404284, 15670717 and 3 more]; cholesta-5,7-dien-3beta-ol [PMID 16446309].